A biosynthetic gene cluster
Organism: Aspergillus niger (NCBI taxon 5061)
Biosynthetic class: other
Locus: DJ389528.1
Annotation: completeness unknown, quality questionable.

Genes, in cluster order
- ctg1_orf000000. predicted role: biosynthetic; domain order AMP-binding - PCP - Condensation_DCL - PCP - nMT - AMP-binding - PCP - Epimerization - Condensation_DCL
- ctg1_orf00001. predicted role: biosynthetic; domain order AMP-binding - AMP-binding - Condensation_DCL - AMP-binding - PCP - Condensation_DCL
- ctg1_orf0002

References: PMID 25062661

This cluster makes ferrichrome (MIBiG BGC0000901).

Compounds
- ferrichrome: C27H42FeN9O12, 739.2336 Da; SMILES CC(=O)N(CCCC1C(=O)NC(C(=O)NC(C(=O)NCC(=O)NCC(=O)NCC(=O)N1)CCCN(C(=O)C)[O-])CCCN(C(=O)C)[O-])[O-].[55Fe+3]; bioactivity: siderophore; database ids pubchem:644246